iCstr1115FB23 (BioModels MODEL2304270002): Reactions with no subsystem (part 1 of 8)
Organism: Corynebacterium striatum
1047 reactions and 419 genes.

- (S)-3-Hydroxyisobutyryl-CoA + H2O -> 3-Hydroxy-2-methylpropanoate + CoA + H+ in the default. 3-hydroxyisobutyryl-CoA hydrolase (EC 3.1.2.4), encoded by I6I72_RS02455 [I6I72_02455]. MetaNetX MNXR137943.
- 3-Hydroxy-2-methylpropanoate + NAD+ -> H+ + S Methylmalonate semialdehyde + NADH in the default. 3 hydroxyacyl CoA dehydrogenase, encoded by I6I72_RS13870 [I6I72_03820]. MetaNetX MNXR100553.
- CoA + S Methylmalonate semialdehyde + NAD+ -> CO2 + NADH + Propanoyl-CoA in the default. Methylmalonate semialdehyde dehydrogenase  acylating, no gene assigned. MetaNetX MNXR101667.
- Acetyl-CoA + Propanoyl-CoA <-> 3-Ocopentanoyl-CoA + CoA in the default. Acetyl-CoA C-acyltransferase (3-oxovaleryl-CoA), no gene assigned. MetaNetX MNXR105195.
- 3-Ocopentanoyl-CoA + H+ + NADH <-> 3-Hydroxypentoyl-CoA + NAD+ in the default. 3-hydroxyacyl-CoA dehydrogenase (3-hydroxyacyl-CoA dehydrogenase (3-oxovaleryl-CoA)), encoded by I6I72_RS07985 [I6I72_07985] or I6I72_RS02425 [I6I72_02425]. MetaNetX MNXR100745.
- 3-Hydroxypentoyl-CoA <-> H2O + Pent-2-enoyl-CoA in the default. 3-hydroxyacyl-CoA dehydratase (3-hydroxypentanoyl-CoA), encoded by I6I72_RS08000 [I6I72_08000] or I6I72_RS02450 [I6I72_02450]. MetaNetX MNXR105198.
- 3-Hydroxy-2-methylpropanoate + NAD+ -> 2-Methyl-3-oxopropanoate + H+ + NADH in the default. 3 hydroxyisobutyrate dehydrogenase, encoded by mmsB [I6I72_02400]. MetaNetX MNXR100632.
- 3-Methylbutanoic acid (3mb_e) <-> 3-Methylbutanoic acid (3mb_p) in the default. 3-methylbutanoic acid transport via diffusion (extracellular to periplasm), no gene assigned. MetaNetX MNXR94918.
- 3-Methylbutanoic acid (3mb_p) + H+ (h_p) -> 3-Methylbutanoic acid (3mb_c) + H+ (h_c) in the default. H+/Isovalerate symport (periplasm), encoded by I6I72_RS02985 [I6I72_02985]. MetaNetX MNXR94916.
- 3-Methylbutanoic acid + ATP + CoA -> AMP + Isovaleryl-CoA + Diphosphate in the default. Isovaleryl CoA synthetase, no gene assigned.
- 4-Methyl-2-oxopentanoate + CoA + NAD+ <-> CO2 + Isovaleryl-CoA + NADH in the default. 2-oxoisovalerate dehydrogenase (acylating; 4-methyl-2-oxopentaoate) (EC 1.2.1.25), no gene assigned. Rhea 25177, 25178; KEGG R01651; MetaNetX MNXR102172.
- 3-Methylbutanoic acid (3mb_p) + Sodium (na1_p) -> 3-Methylbutanoic acid (3mb_c) + Sodium (na1_c) in the default. Na+/Isovalerate symport (periplasm), encoded by I6I72_RS02985 [I6I72_02985]. MetaNetX MNXR94917.
- 4-aminobenzoyl-glutamate (4abzglu_e) <-> 4-aminobenzoyl-glutamate (4abzglu_p) in the default. P-aminobenzoyl glutamate transport via diffusion (extracellular to periplasm), no gene assigned.
- 4-aminobenzoyl-glutamate (4abzglu_p) + H+ (h_p) -> 4-aminobenzoyl-glutamate (4abzglu_c) + H+ (h_c) in the default. P-aminobenzoyl glutamate:H+ symporter, encoded by I6I72_RS03130 [I6I72_03130].
- 4-aminobenzoyl-glutamate + H2O <-> 4-Aminobenzoate + L-Glutamate in the default. P-aminobenzoyl-glutamate hydrolase, encoded by I6I72_RS03125 [I6I72_03125].
- 4-aminobenzoate-glutamate + H2O <-> 4-Aminobenzoate + D-Glutamate + 2 H+ in the default. DACL, no gene assigned.
- 2 Amino 4 hydroxy 6 hydroxymethyl 7 8 dihydropteridine diphosphate + 4-Aminobenzoate -> Dihydropteroate + Diphosphate in the default. Dihydropteroate synthase (EC 2.5.1.15), encoded by folP [I6I72_09255] or folP [I6I72_01855]. MetaNetX MNXR143108.
- Ala L glu L + H2O <-> L-Alanine + L-Glutamate in the default. Aminopeptidase, encoded by I6I72_RS13265 [I6I72_13265].
- L-Alanine (ala__L_c) -> L-Alanine (ala__L_p) in the default. L-alanine export via facilited diffusion, no gene assigned.
- L-Alanine + ATP + H2O -> ADP + L-Alanine + H+ + Phosphate in the default. L-alanine transport via ABC system (periplasm), encoded by I6I72_RS12860 [I6I72_12860]. MetaNetX MNXR95703.
- Ala-Gln + H2O <-> L-Alanine + L-Glutamine in the default. Aminopeptidase, encoded by I6I72_RS13265 [I6I72_13265].
- Ala L asp L + H2O <-> L-Alanine + L-Aspartate in the default. Aminopeptidase, encoded by I6I72_RS13265 [I6I72_13265].
- H2O + H+ + Met L ala L C8H16N2O3S <-> L-Alanine + L-Methionine in the default. Aminopeptidase, encoded by I6I72_RS13265 [I6I72_13265].
- Ala-L-Thr-L + H2O <-> L-Alanine + L-Threonine in the default. Aminopeptidase, encoded by I6I72_RS13265 [I6I72_13265].
- L-alanylglycine + H2O <-> L-Alanine + Glycine in the default. Aminopeptidase, encoded by I6I72_RS13265 [I6I72_13265].
- Ala-Leu + H2O <-> L-Alanine + L-Leucine in the default. Aminopeptidase, encoded by I6I72_RS13265 [I6I72_13265].
- Ala-His + H2O <-> L-Alanine + L-Histidine in the default. Aminopeptidase, encoded by I6I72_RS13265 [I6I72_13265].
- L-Cysteine + Dethiobiotin <-> L-Alanine + Biotin + 2 H+ in the default. Biotin synthase (ala-L producing), encoded by bioB [I6I72_06800]. MetaNetX MNXR96341.
- 0.000223 10-Formyltetrahydrofolate + 0.513689 L-Alanine + 0.000223 S-Adenosyl-L-methionine + 0.295792 L-Arginine + 0.241055 L-Asparagine + 0.241055 L-Aspartate + 54.1248 ATP + 0.005205 Calcium + 0.005205 Chloride + 0.000576 CoA + 0.0001 Co2+ + 0.133508 CTP + 0.000709 Copper + 0.09158 L-Cysteine + 0.026166 DATP + 0.027017 DCTP + 0.027017 DGTP + 0.026166 DTTP + 0.000223 FAD + 0.006715 Fe2+ + 0.007808 Iron (Fe3+) + 0.26316 L-Glutamine + 0.26316 L-Glutamate + 0.612638 Glycine + 0.215096 GTP + 48.6015 H2O + 0.094738 L-Histidine + 0.290529 L-Isoleucine + 0.195193 Potassium + 0.450531 L-Leucine + 0.343161 L-Lysine + 0.153686 L-Methionine + 0.008675 Magnesium + 0.000223 5,10-Methylenetetrahydrofolate + 0.000691 Manganese + 0.0001 Menaquinol 8 + 0.001831 NAD+ + 0.000447 NADP+ + 0.185265 L-Phenylalanine + 0.221055 L-Proline + 0.000223 Pyridoxal 5'-phosphate + 0.000223 Riboflavin + 0.215792 L-Serine + 0.004338 Sulfate + 0.000223 5,6,7,8-Tetrahydrofolate + 0.000223 Thiamine diphosphate + 0.253687 L-Threonine + 0.056843 L-Tryptophan + 0.137896 L-Tyrosine + 0.1 Undecaprenyl-diphospho-N-acetylmuramoyl-(N-acetylglucosamine)-L-ala-D-glu-meso-2,6-diaminopimeloyl-D-ala-D-ala + 0.144104 UTP + 0.423162 L-Valine + 0.000341 Zinc -> 53.95 ADP + 53.95 H+ + 53.9457 Phosphate + 0.773903 Diphosphate in the default. Growth, no gene assigned.
- Dethiobiotin + 2 Sulfur <-> Biotin + Hydrogen sulfide + H+ in the default. Biotin synthase (EC 2.8.1.6), encoded by bioB [I6I72_06800]. MetaNetX MNXR138148.
- Hydrogen sulfide (h2s_c) <-> Hydrogen sulfide (h2s_e) in the default. H2s transport (diffusion), spontaneous (no gene). MetaNetX MNXR100494.
- Gly-Leu + H2O <-> Glycine + L-Leucine in the default. Gly-Leu aminopeptidase, encoded by I6I72_RS13265 [I6I72_13265].
- Gly asn L + H2O <-> L-Asparagine + Glycine in the default. Aminopeptidase, encoded by I6I72_RS13265 [I6I72_13265].
- Gly asp L + H2O <-> L-Aspartate + Glycine in the default. Aminopeptidase, encoded by I6I72_RS13265 [I6I72_13265].
- 2-Oxoglutarate + L-Aspartate + O2 -> Erythro 3 HydroxyL aspartate + CO2 + Succinate in the default. L Aspartate 3 hydroxylase, no gene assigned.
- L-2,4-Diaminobutanoate + Erythro 3 HydroxyL aspartate + L-Aspartate + Glycine + N5 hydroxyL ornithine + Ornithine + L-Serine -> Ferribactin Pputida KT2440 specific + 6 H2O in the default. Ferribactin synthase  P putida specific, encoded by I6I72_RS06980 [I6I72_06980] and I6I72_RS09205 [I6I72_09205].
- ATP + Ferribactin Pputida KT2440 specific + H2O -> ADP + Ferribactin Pputida KT2440 specific + H+ + Phosphate in the default. Ferribactin  ABC system  cytoplasm to periplasm, no gene assigned.
- Ferribactin Pputida KT2440 specific -> Pyoverdine precursor I in the default. Pyoverdine maduration I, no gene assigned.
- Pyoverdine precursor I -> Pyoverdine P putida specific in the default. Pyoverdine maduration 2, no gene assigned.
- ATP + H2O + Pyoverdine P putida specific -> ADP + H+ + Phosphate + Pyoverdine P putida specific in the default. Pyoverdine export system, encoded by I6I72_RS04430 [I6I72_04430].
- Iron (Fe3+) + Pyoverdine P putida specific <-> Ferrypyoverdine P putida KT2440 specific + 3 H+ in the default. Ferripyoverdine complex formation  P putida KT2440 specific, spontaneous (no gene).
- 2 H+ + Menaquinone 8 + Succinate -> Fumarate + 2 H+ + Menaquinol 8 in the default. Fumarate reductase / succinate dehydrogenase (irreversible) (periplasmic, membrane potential dissipating), encoded by I6I72_RS05585 [I6I72_05585] and I6I72_RS05590 [I6I72_05590] and I6I72_RS05595 [I6I72_05595]. MetaNetX MNXR99638.
- L-Aspartate + Fumarate -> Iminoaspartate + Succinate in the default. L-aspartate oxidase (EC 1.5.99), encoded by I6I72_RS02880 [I6I72_02880]. Rhea 30043, 30044; MetaNetX MNXR96093.
- L-Aspartate (asp__L_p) + Succinate (succ_c) <-> L-Aspartate (asp__L_c) + Succinate (succ_p) in the default. Succinate:aspartate antiporter (periplasm), encoded by I6I72_RS00030 [I6I72_00030] or dcuC [I6I72_05125]. Rhea 29343, 29344; MetaNetX MNXR104611.
- 3 H+ (h_p) + Succinate (succ_p) -> 3 H+ (h_c) + Succinate (succ_c) in the default. Succintate transport via proton symport (3 H) (periplasm), encoded by I6I72_RS00030 [I6I72_00030] or I6I72_RS00465 [I6I72_00465]. MetaNetX MNXR104621.
- Fumarate (fum_p) + Succinate (succ_c) <-> Fumarate (fum_c) + Succinate (succ_p) in the default. Succinate:fumarate antiporter (periplasm), encoded by I6I72_RS00030 [I6I72_00030] or I6I72_RS00465 [I6I72_00465] or dcuC [I6I72_05125]. Rhea 29323, 29324; MetaNetX MNXR104633.
- L-Malate (mal__L_p) + Succinate (succ_c) <-> L-Malate (mal__L_c) + Succinate (succ_p) in the default. Succinate:malate antiporter (periplasm), encoded by I6I72_RS00030 [I6I72_00030] or dcuC [I6I72_05125]. Rhea 29327, 29328; MetaNetX MNXR97456.
- L-Malate + Ubiquinone-8 -> Oxaloacetate + Ubiquinol-8 in the default. Malate dehydrogenase (ubiquinone 8 as acceptor), encoded by mqo [I6I72_12260]. Rhea 29083, 29084; MetaNetX MNXR101440.
- H+ + 2 Sodium + Oxaloacetate -> CO2 + 2 Sodium + Pyruvate in the default. Oxaloacetate decarboxylase sodium pump, no gene assigned. MetaNetX MNXR102098.
- 2 H+ + Pyruvate + Thiamine diphosphate -> 2-(alpha-Hydroxyethyl)thiamine diphosphate + CO2 in the default. Pyruvate acetaldehydetransferase (decarboxylating), encoded by I6I72_RS03535 [I6I72_03535].
- 2-(alpha-Hydroxyethyl)thiamine diphosphate + 2-Oxobutanoate -> (S)-2-Aceto-2-hydroxybutanoate + H+ + Thiamine diphosphate in the default. 2-aceto-2-hydroxybutanoate synthase, encoded by I6I72_RS03535 [I6I72_03535].
- (S)-2-Aceto-2-hydroxybutanoate + H+ + NADPH <-> (R)-2,3-Dihydroxy-3-methylpentanoate + NADP+ in the default. Ketol-acid reductoisomerase (2-Acetolactate) (EC 1.1.1.86), encoded by ilvC [I6I72_01155]. Rhea 13493, 13494; MetaNetX MNXR100902.
- 2-(alpha-Hydroxyethyl)thiamine diphosphate <-> Acetaldehyde + Thiamine diphosphate + H+ in the default. PDC, encoded by I6I72_RS06460 [I6I72_06460].
- Acetaldehyde (acald_e) <-> Acetaldehyde (acald_c) in the default. Acetaldehyde reversible transport, spontaneous (no gene). MetaNetX MNXR95212.
- 2-(alpha-Hydroxyethyl)thiamine diphosphate + Pyruvate -> (S)-2-Acetolactate + H+ + Thiamine diphosphate in the default. Acetolactate synthase, encoded by I6I72_RS03535 [I6I72_03535].
- 2-(alpha-Hydroxyethyl)thiamine diphosphate + Pyruvate -> (S)-2-Acetolactate + Thiamine diphosphate + H+ in the default. Acetolactate synthase (step 2), encoded by I6I72_RS06460 [I6I72_06460].
- L-Aspartate 4-semialdehyde + Pyruvate -> 2,3-Dihydrodipicolinate + 2 H2O + H+ in the default. Dihydrodipicolinate synthase, encoded by dapA [I6I72_12405]. Rhea 14845, 14846; MetaNetX MNXR125801.
- 2,3-Dihydrodipicolinate + H+ + NADPH -> NADP+ + 2,3,4,5-Tetrahydrodipicolinate in the default. Dihydrodipicolinate reductase (NADPH) (EC 1.3.1.26), encoded by dapB [I6I72_12395]. MetaNetX MNXR134418.
- D-Lysine + Pyruvate <-> 6-Amino-2-oxohexanoate + D-Alanine in the default. D Lysinepyruvate aminotransferase, no gene assigned. MetaNetX MNXR97507.
- D-Alanine + FAD + H2O -> FADH2 + Ammonium + Pyruvate + 2 H+ in the default. D-Amino acid dehydrogenase (EC 1.4.99.1), encoded by I6I72_RS12715 [I6I72_12715]. MetaNetX MNXR97073.
- H+ + Lipoamide + Pyruvate -> S-Acetyldihydrolipoamide + CO2 in the default. Pyruvate dehydrogenase (lipoamide) (EC 1.2.4.1), encoded by (aceE [I6I72_11195] and sucB [I6I72_11475]) or (aceE [I6I72_11195] and sucB [I6I72_11475] and lpdA [I6I72_05605]). MetaNetX MNXR102427.
- S-Acetyldihydrolipoamide + CoA <-> Acetyl-CoA + Dihydrolipoamide in the default. Pyruvate dehydrogenase (dihydrolipoamide) reversible (EC 2.3.1.12, 2.3.1.168), encoded by sucB [I6I72_11475]. MetaNetX MNXR102430.
- Acetyl-CoA + Hexanoyl-CoA (n-C6:0CoA) <-> 3-Oxooctanoyl-CoA + CoA in the default. Acetyl-CoA C-acyltransferase (hexanoyl-CoA) (r) (EC 2.3.1.9), no gene assigned. MetaNetX MNXR95197.
- Acetyl-CoA + Butyrate (n-C4:0) -> Acetate + Butanoyl-CoA in the default. Acetyl-CoA:butyrate-CoA transferase (EC 2.8.3.8), no gene assigned. MetaNetX MNXR96217.
- Butanoyl-CoA <-> Isobutyryl-CoA in the default. Isobutyryl-CoA mutase (EC 5.4.99.13), no gene assigned. Rhea 13141, 13142; KEGG R01181; MetaNetX MNXR100777.
- 2 Isobutyryl-CoA + O2 -> 2 2-Methylprop-2-enoyl-CoA + 2 H2O in the default. Acyl CoA dehydrogenase  isobutyryl CoA (EC 1.3.99.2), no gene assigned. MetaNetX MNXR95362.
- Acetyl-CoA + 8 H+ + 3 Malonyl CoA + 6 NADPH -> 3 CO2 + 4 CoA + 2 H2O + 6 NADP+ + Octanoate (n-C8:0) in the default. Fatty acid synthase  n C80   lumped reaction (EC 2.3.1.85), encoded by I6I72_RS09555 [I6I72_09555] or I6I72_RS10000 [I6I72_10000]. MetaNetX MNXR99416.
- Acyl carrier protein + ATP + Octanoate (n-C8:0) -> AMP + Octanoyl-ACP (n-C8:0ACP) + Diphosphate + 582 H+ in the default. Acyl-[acyl-carrier-protein] synthetase  (n-C8:0) (EC 6.2.1.), no gene assigned. MetaNetX MNXR95148.
- H2O + Octanoyl-ACP (n-C8:0ACP) + 581 H+ -> Acyl carrier protein + Octanoate (n-C8:0) in the default. Fatty-acyl-ACP hydrolase (EC 3.1.2.21), encoded by I6I72_RS02005 [I6I72_02005]. MetaNetX MNXR99125.
- Acyl carrier protein + ATP + Tetradecenoate (n-C14:1) -> AMP + Diphosphate + Cis-tetradec-7-enoyl-[acyl-carrier protein] (n-C14:1) + 582 H+ in the default. Acyl-[acyl-carrier-protein] synthetase  (n-C14:1) (EC 6.2.1.20), no gene assigned. MetaNetX MNXR95141.
- H2O + Cis-tetradec-7-enoyl-[acyl-carrier protein] (n-C14:1) + 581 H+ -> Acyl carrier protein + Tetradecenoate (n-C14:1) in the default. Fatty-acyl-ACP hydrolase (EC 3.1.2.14), encoded by I6I72_RS09555 [I6I72_09555]. MetaNetX MNXR99093.
- 2-Acyl-sn-glycero-3-phosphoethanolamine (n-C14:1) + ATP + Tetradecenoate (n-C14:1) -> AMP + Phosphatidylethanolamine (ditetradec-7-enoyl, n-C14:1) + Diphosphate in the default. 2-acyl-glycerophospho-ethanolamine acyltransferase (n-C14:1), no gene assigned. MetaNetX MNXR94759.
- ATP + H2O + Phosphatidylethanolamine (ditetradec-7-enoyl, n-C14:1) -> ADP + H+ + Phosphatidylethanolamine (ditetradec-7-enoyl, n-C14:1) + Phosphate in the default. Phosphatidylethanolamine transport via ABC system (n-C14:1, periplasm), encoded by I6I72_RS08725 [I6I72_08725] or I6I72_RS10830 [I6I72_10830]. MetaNetX MNXR102443.
- H2O + Phosphatidylethanolamine (ditetradec-7-enoyl, n-C14:1) -> 2-Acyl-sn-glycero-3-phosphoethanolamine (n-C14:1) + H+ + Tetradecenoate (n-C14:1) in the default. Phospholipase A1 (phosphatidylethanolamine, n-C14:1) (periplasm), no gene assigned. MetaNetX MNXR102976.
- 2-Acyl-sn-glycero-3-phosphoethanolamine (n-C14:1) (2agpe141_p) -> 2-Acyl-sn-glycero-3-phosphoethanolamine (n-C14:1) (2agpe141_c) in the default. 2-Acyl-sn-glycero-3-phosphoethanolamine (n-C14:1) transporter via facilitated diffusion (periplasm), no gene assigned. MetaNetX MNXR94752.
- ATP + CoA + H+ + Tetradecenoate (n-C14:1) + 3 H+ -> AMP + Diphosphate + Tetradecenoyl-CoA (n-C14:1CoA) in the default. Fatty-acid-CoA ligase (tetradecenoate transport via vectoral Co-A coupling), encoded by I6I72_RS05385 [I6I72_05385] or I6I72_RS05395 [I6I72_05395]. MetaNetX MNXR99149.
- FAD + Tetradecenoyl-CoA (n-C14:1CoA) <-> FADH2 + Trans cis tetradeca 2 7 dienoyl CoA + 6 H+ in the default. Acyl CoA dehydrogenase  cis tetradec 7 enoyl CoA, no gene assigned.
- S 3 hydroxy 7Z tetradecenyl CoA <-> H2O + Trans cis tetradeca 2 7 dienoyl CoA in the default. 3 hydroxyacyl CoA dehydratase  3 hydroxy  7Z  tetradecenyl CoA, encoded by I6I72_RS02450 [I6I72_02450].
- Tetradecenoyl-CoA (n-C14:1CoA) <-> Trans-Tetradec-2-enoyl-CoA + 4 H+ in the default. 3-cis-2-trans-enoyl-CoA isomerase (EC 5.3.3.8), encoded by I6I72_RS08000 [I6I72_08000]. MetaNetX MNXR96940.
- H2O + Tetradecenoyl-CoA (n-C14:1CoA) -> CoA + 5 H+ + Tetradecenoate (n-C14:1) in the default. Fatty-acid-CoA thioesterase (tetradecenoate), encoded by I6I72_RS13045 [I6I72_13045]. MetaNetX MNXR99130.
- 2-Acyl-sn-glycero-3-phosphoglycerol (n-C14:1) + ATP + Tetradecenoate (n-C14:1) -> AMP + Phosphatidylglycerol (ditetradec-7-enoyl, n-C14:1) + Diphosphate in the default. 2-acyl-glycerophospho-glycerol acyltransferase (n-C14:1), no gene assigned. MetaNetX MNXR94773.
- ATP + H2O + Phosphatidylglycerol (ditetradec-7-enoyl, n-C14:1) -> ADP + H+ + Phosphatidylglycerol (ditetradec-7-enoyl, n-C14:1) + Phosphate in the default. Phosphatidylglycerol transport via ABC system (n-C14:1, periplasm), encoded by I6I72_RS08725 [I6I72_08725] or I6I72_RS10830 [I6I72_10830]. MetaNetX MNXR102518.
- H2O + Phosphatidylglycerol (ditetradec-7-enoyl, n-C14:1) -> 2-Acyl-sn-glycero-3-phosphoglycerol (n-C14:1) + H+ + Tetradecenoate (n-C14:1) in the default. Phospholipase A1 (phosphatidylglycerol, n-C14:1) (periplasm), no gene assigned. MetaNetX MNXR102983.
- 2-Acyl-sn-glycero-3-phosphoglycerol (n-C14:1) (2agpg141_p) -> 2-Acyl-sn-glycero-3-phosphoglycerol (n-C14:1) (2agpg141_c) in the default. 2-Acyl-sn-glycero-3-phosphoglycerol (n-C14:1) transporter via facilitated diffusion (periplasm), no gene assigned. MetaNetX MNXR94766.
- 3 H+ + Malonyl CoA + 2 NADPH + Octanoate (n-C8:0) -> CO2 + CoA + Decanoate (n-C10:0) + H2O + 2 NADP+ in the default. Fatty acid synthase  n C100 (EC 2.3.1.85), encoded by I6I72_RS09555 [I6I72_09555] or I6I72_RS10000 [I6I72_10000]. MetaNetX MNXR99382.
- Decanoate (n-C10:0) + 3 H+ + Malonyl CoA + 2 NADPH -> CO2 + CoA + Dodecanoate (n-C12:0) + H2O + 2 NADP+ in the default. Fatty acid synthase  n C120 (EC 2.3.1.85), encoded by I6I72_RS09555 [I6I72_09555] or I6I72_RS10000 [I6I72_10000]. MetaNetX MNXR99386.
- 2-Acyl-sn-glycero-3-phosphoethanolamine (n-C12:0) + ATP + Dodecanoate (n-C12:0) -> AMP + Phosphatidylethanolamine (didodecanoyl, n-C12:0) + Diphosphate in the default. 2-acyl-glycerophospho-ethanolamine acyltransferase (n-C12:0), no gene assigned. MetaNetX MNXR94757.
- ATP + H2O + Phosphatidylethanolamine (didodecanoyl, n-C12:0) -> ADP + H+ + Phosphatidylethanolamine (didodecanoyl, n-C12:0) + Phosphate in the default. Phosphatidylethanolamine transport via ABC system (n-C12:0, periplasm), encoded by I6I72_RS08725 [I6I72_08725] or I6I72_RS10830 [I6I72_10830]. MetaNetX MNXR102441.
- H2O + Phosphatidylethanolamine (didodecanoyl, n-C12:0) -> 2-Acyl-sn-glycero-3-phosphoethanolamine (n-C12:0) + Dodecanoate (n-C12:0) + H+ in the default. Phospholipase A1 (phosphatidylethanolamine, n-C12:0) (periplasm), no gene assigned. MetaNetX MNXR102974.
- 2-Acyl-sn-glycero-3-phosphoethanolamine (n-C12:0) (2agpe120_p) -> 2-Acyl-sn-glycero-3-phosphoethanolamine (n-C12:0) (2agpe120_c) in the default. 2-Acyl-sn-glycero-3-phosphoethanolamine (n-C12:0) transporter via facilitated diffusion (periplasm), no gene assigned. MetaNetX MNXR94750.
- ATP + CoA + Dodecanoate (n-C12:0) + H+ -> AMP + Dodecanoyl-CoA (n-C12:0CoA) + H+ + Diphosphate in the default. Fatty-acid-CoA ligase (dodecanoate transport via vectoral Co-A coupling), encoded by I6I72_RS05385 [I6I72_05385] or I6I72_RS05395 [I6I72_05395]. MetaNetX MNXR99144.
- Dodecanoyl-CoA (n-C12:0CoA) + H2O -> CoA + Dodecanoate (n-C12:0) + H+ in the default. Fatty-acid-CoA thioesterase (dodecanoate) (EC 3.1.2.2), encoded by I6I72_RS13045 [I6I72_13045]. MetaNetX MNXR99128.
- 2-Acyl-sn-glycero-3-phosphoglycerol (n-C12:0) + ATP + Dodecanoate (n-C12:0) -> AMP + Phosphatidylglycerol (didodecanoyl, n-C12:0) + Diphosphate in the default. 2-acyl-glycerophospho-glycerol acyltransferase (n-C12:0), no gene assigned. MetaNetX MNXR94771.
- ATP + H2O + Phosphatidylglycerol (didodecanoyl, n-C12:0) -> ADP + H+ + Phosphatidylglycerol (didodecanoyl, n-C12:0) + Phosphate in the default. Phosphatidylglycerol transport via ABC system (n-C12:0, periplasm), encoded by I6I72_RS08725 [I6I72_08725] or I6I72_RS10830 [I6I72_10830]. MetaNetX MNXR102516.
- H2O + Phosphatidylglycerol (didodecanoyl, n-C12:0) -> 2-Acyl-sn-glycero-3-phosphoglycerol (n-C12:0) + Dodecanoate (n-C12:0) + H+ in the default. Phospholipase A1 (phosphatidylglycerol, n-C12:0) (periplasm), no gene assigned. MetaNetX MNXR102981.
- 2-Acyl-sn-glycero-3-phosphoglycerol (n-C12:0) (2agpg120_p) -> 2-Acyl-sn-glycero-3-phosphoglycerol (n-C12:0) (2agpg120_c) in the default. 2-Acyl-sn-glycero-3-phosphoglycerol (n-C12:0) transporter via facilitated diffusion (periplasm), no gene assigned. MetaNetX MNXR94764.
- Dodecanoate (n-C12:0) + 3 H+ + Malonyl CoA + 2 NADPH -> CO2 + CoA + H2O + 2 NADP+ + Tetradecanoate (n-C14:0) in the default. Fatty acid synthase  n C140 (EC 2.3.1.85), encoded by I6I72_RS09555 [I6I72_09555] or I6I72_RS10000 [I6I72_10000]. MetaNetX MNXR99390.
- 2-Acyl-sn-glycero-3-phosphoglycerol (n-C14:0) + ATP + Tetradecanoate (n-C14:0) -> AMP + Phosphatidylglycerol (ditetradecanoyl, n-C14:0) + Diphosphate in the default. 2-acyl-glycerophospho-glycerol acyltransferase (n-C14:0), no gene assigned. MetaNetX MNXR94772.
- ATP + H2O + Phosphatidylglycerol (ditetradecanoyl, n-C14:0) -> ADP + H+ + Phosphatidylglycerol (ditetradecanoyl, n-C14:0) + Phosphate in the default. Phosphatidylglycerol transport via ABC system (n-C14:0, periplasm), encoded by I6I72_RS08725 [I6I72_08725] or I6I72_RS10830 [I6I72_10830]. MetaNetX MNXR102517.
- H2O + Phosphatidylglycerol (ditetradecanoyl, n-C14:0) -> 2-Acyl-sn-glycero-3-phosphoglycerol (n-C14:0) + H+ + Tetradecanoate (n-C14:0) in the default. Phospholipase A1 (phosphatidylglycerol, n-C14:0) (periplasm), no gene assigned. MetaNetX MNXR102982.
- 2-Acyl-sn-glycero-3-phosphoglycerol (n-C14:0) (2agpg140_p) -> 2-Acyl-sn-glycero-3-phosphoglycerol (n-C14:0) (2agpg140_c) in the default. 2-Acyl-sn-glycero-3-phosphoglycerol (n-C14:0) transporter via facilitated diffusion (periplasm), no gene assigned. MetaNetX MNXR94765.
- ATP + CoA + H+ + Tetradecanoate (n-C14:0) -> AMP + H+ + Diphosphate + Tetradecanoyl-CoA (n-C14:0CoA) in the default. Fatty-acid-CoA ligase (tetradecanoate transport via vectoral Co-A coupling), encoded by I6I72_RS05385 [I6I72_05385] or I6I72_RS05395 [I6I72_05395]. MetaNetX MNXR99147.
- H2O + Tetradecanoyl-CoA (n-C14:0CoA) -> CoA + H+ + Tetradecanoate (n-C14:0) in the default. Fatty-acid-CoA thioesterase (tetradecanoate) (EC 3.1.2.2), encoded by I6I72_RS09560 [I6I72_09560] or I6I72_RS13045 [I6I72_13045]. MetaNetX MNXR99129.
- ATP + CoA + Tetradecanoate (n-C14:0) -> AMP + Diphosphate + Tetradecanoyl-CoA (n-C14:0CoA) in the default. Fatty acid  CoA ligase  tetradecanoate, encoded by I6I72_RS05385 [I6I72_05385]. MetaNetX MNXR99145.
- ATP + 7 CoA + 6 FAD + 6 H2O + 6 NAD+ + Tetradecanoate (n-C14:0) -> 7 Acetyl-CoA + AMP + 6 FADH2 + 18 H+ + 6 NADH + Diphosphate in the default. Fatty acid oxidation (tetradecanoate), encoded by I6I72_RS02425 [I6I72_02425] and I6I72_RS02460 [I6I72_02460]. MetaNetX MNXR99245.
- Acetyl-CoA + D-Glucosamine 1-phosphate -> N-Acetyl-D-glucosamine 1-phosphate + CoA + H+ in the default. Glucosamine-1-phosphate N-acetyltransferase (EC 2.3.1.157, 2.3.1.4), no gene assigned. MetaNetX MNXR99841.
- N-Acetyl-D-glucosamine 6-phosphate <-> N-Acetyl-D-glucosamine 1-phosphate in the default. Phosphoacetylglucosamine mutase (EC 5.4.2.3), encoded by glmM [I6I72_04590]. MetaNetX MNXR95250.
- N-Acetyl-D-glucosamine 1-phosphate + H+ + UTP -> Diphosphate + UDP-N-acetyl-D-glucosamine in the default. UDP-N-acetylglucosamine diphosphorylase (EC 2.7.7.23), encoded by glmU [I6I72_02330]. MetaNetX MNXR105033.
- Undecaprenyl-diphospho-N-acetylmuramoyl-L-alanyl-gamma-D-glutamyl-L-lysyl-D-alanyl-D-alanine + UDP-N-acetyl-D-glucosamine -> H+ + Undecaprenyl-diphospho-N-acetylmuramoyl-(N-acetylglucosamine)-L-alanyl-gamma-D-glutamyl-L-lysyl-D-alanyl-D-alanine + UDP in the default. UDP-N-acetylglucosamine-N-acetylmuramyl-(pentapeptide)pyrophosphoryl-undecaprenol N-acetylglucosamine transferase (EC 2.4.1.227), encoded by murG [I6I72_11665]. Rhea 23192, 23193; KEGG R05662, R06173; MetaNetX MNXR105036.
- Undecaprenyl-diphospho-N-acetylmuramoyl-L-alanyl-gamma-D-glutamyl-L-lysyl-D-alanyl-D-alanine + UDP-N-acetyl-D-glucosamine <-> Undecaprenyl-diphospho-N-acetylmuramoyl-(N-acetylglucosamine)-L-alanyl-gamma-D-glutamyl-L-lysyl-D-alanyl-D-alanine + UDP + H+ in the default. UDP-N-acetylglucosamine-N-acetylmuramyl-(pentapeptide)pyrophosphoryl-undecaprenol N-acetylglucosamine transferase, no gene assigned.
- Acetyl-CoA + Hexanoate (n-C6:0) -> Acetate + Hexanoyl-CoA (n-C6:0CoA) in the default. Acetyl-CoA:hexanoate-CoA transferase (EC 2.8.3.8), no gene assigned. MetaNetX MNXR100751.
- H2O + Hexanoyl-CoA (n-C6:0CoA) -> CoA + H+ + Hexanoate (n-C6:0) in the default. Fatty-acid-CoA thioesterase (hexanoate), encoded by I6I72_RS13045 [I6I72_13045]. MetaNetX MNXR99139.
- Acetyl-CoA + 23 H+ + 8 Malonyl CoA + 16 NADPH -> 8 CO2 + 9 CoA + 7 H2O + 16 NADP+ + Octadecanoate (n-C18:0) in the default. B-ketoacyl synthetase (octadecanoate) (EC 2.3.1.41), encoded by fabG [I6I72_10525]. MetaNetX MNXR100911.
- 2-Acyl-sn-glycero-3-phosphoglycerol (n-C18:0) + ATP + Octadecanoate (n-C18:0) -> AMP + Phosphatidylglycerol (dioctadecanoyl, n-C18:0) + Diphosphate in the default. 2-acyl-glycerophospho-glycerol acyltransferase (n-C18:0), no gene assigned. MetaNetX MNXR94776.
- ATP + H2O + Phosphatidylglycerol (dioctadecanoyl, n-C18:0) -> ADP + H+ + Phosphatidylglycerol (dioctadecanoyl, n-C18:0) + Phosphate in the default. Phosphatidylglycerol transport via ABC system (n-C18:0, periplasm), encoded by I6I72_RS08725 [I6I72_08725] or I6I72_RS10830 [I6I72_10830]. MetaNetX MNXR102521.
- H2O + Phosphatidylglycerol (dioctadecanoyl, n-C18:0) -> 2-Acyl-sn-glycero-3-phosphoglycerol (n-C18:0) + H+ + Octadecanoate (n-C18:0) in the default. Phospholipase A1 (phosphatidylglycerol, n-C18:0) (periplasm), no gene assigned. MetaNetX MNXR102986.
- 2-Acyl-sn-glycero-3-phosphoglycerol (n-C18:0) (2agpg180_p) -> 2-Acyl-sn-glycero-3-phosphoglycerol (n-C18:0) (2agpg180_c) in the default. 2-Acyl-sn-glycero-3-phosphoglycerol (n-C18:0) transporter via facilitated diffusion (periplasm), no gene assigned. MetaNetX MNXR94769.
- ATP + CoA + H+ + Octadecanoate (n-C18:0) -> AMP + H+ + Diphosphate + Stearoyl-CoA (n-C18:0CoA) in the default. Fatty-acid-CoA ligase (octadecanoate transport via vectoral Co-A coupling), encoded by I6I72_RS05385 [I6I72_05385] or I6I72_RS05395 [I6I72_05395]. Rhea 51720, 51721; MetaNetX MNXR99167.
- ATP + 9 CoA + 8 FAD + 8 H2O + 8 NAD+ + Octadecanoate (n-C18:0) -> 9 Acetyl-CoA + AMP + 8 FADH2 + 24 H+ + 8 NADH + Diphosphate in the default. Fatty acid oxidation (octadecanoate), encoded by I6I72_RS02425 [I6I72_02425] and I6I72_RS02460 [I6I72_02460]. MetaNetX MNXR99259.
- Acetyl-CoA + 22 H+ + 8 Malonyl CoA + 15 NADPH -> 8 CO2 + 9 CoA + 7 H2O + 15 NADP+ + Octadecenoate (n-C18:1) in the default. B-ketoacyl synthetase (n-C18:1), encoded by fabG [I6I72_10525]. MetaNetX MNXR100915.
- 2-Acyl-sn-glycero-3-phosphoglycerol (n-C18:1) + ATP + Octadecenoate (n-C18:1) -> AMP + Phosphatidylglycerol (dioctadec-11-enoyl, n-C18:1) + Diphosphate in the default. 2-acyl-glycerophospho-glycerol acyltransferase (n-C18:1), no gene assigned. MetaNetX MNXR94777.
- ATP + H2O + Phosphatidylglycerol (dioctadec-11-enoyl, n-C18:1) -> ADP + H+ + Phosphatidylglycerol (dioctadec-11-enoyl, n-C18:1) + Phosphate in the default. Phosphatidylglycerol transport via ABC system (n-C18:1, periplasm), encoded by I6I72_RS08725 [I6I72_08725] or I6I72_RS10830 [I6I72_10830]. MetaNetX MNXR102524.